bisphenol A diglycidyl ether (part 1 of 2)
Rattus norvegicus, Comparative Toxicogenomics Database, MeSH C019273

Bisphenol A diglycidyl ether results in increased expression of protein:
- Il10, Il1b, Il6 (PMID 21893696)
- Bglap, Runx2 (PMID 37659742)

Bisphenol A diglycidyl ether results in decreased expression of mRNA:
- Fabp4, Pparg (PMID 37659742)
- Pck1 (PMID 11597575)

Bisphenol A diglycidyl ether results in decreased expression of protein:
- Pparg, Srebf1 (PMID 22726273)

Bisphenol A diglycidyl ether results in increased secretion of protein:
- Ins1 (PMID 21190014)

Bisphenol A diglycidyl ether results in decreased activity of protein:
- Pparg (PMID 27363640)

Bisphenol A diglycidyl ether results in increased expression of mRNA:
- Runx2 (PMID 37659742)

Interactions in context:
- [bergenin co-treated with bisphenol A diglycidyl ether] inhibits the reaction [Sodium Azide results in increased activity of ACHE protein] (PMID 36249784)
- [bisphenol A diglycidyl ether co-treated with Hesperidin] inhibits the reaction [[Sodium Fluoride results in increased abundance of Fluorides] which results in increased activity of ACHE protein] (PMID 32627286)
- bisphenol A diglycidyl ether inhibits the reaction [TRIB3 protein affects the expression of ACOX1 protein] (PMID 21190014)
- bisphenol A diglycidyl ether inhibits the reaction [Curcumin inhibits the reaction [Lipopolysaccharides results in increased expression of AGER protein]] (PMID 29480285)
- bisphenol A diglycidyl ether inhibits the reaction [15-deoxy-delta(12,14)-prostaglandin J2 inhibits the reaction [AGT protein results in increased expression of and results in increased secretion of SERPINE1 protein]] (PMID 18278065)
- bisphenol A diglycidyl ether inhibits the reaction [15-deoxy-delta(12,14)-prostaglandin J2 inhibits the reaction [AGT protein results in increased expression of SERPINE1 mRNA]] (PMID 18278065)
- bisphenol A diglycidyl ether inhibits the reaction [15-deoxyprostaglandin J2 inhibits the reaction [AGT protein results in increased expression of KLF5 mRNA]] (PMID 25874449)
- bisphenol A diglycidyl ether inhibits the reaction [15-deoxyprostaglandin J2 inhibits the reaction [AGT protein results in increased expression of KLF5 protein]] (PMID 25874449)
- bisphenol A diglycidyl ether inhibits the reaction [Rosiglitazone inhibits the reaction [AGT protein results in increased expression of and results in increased secretion of SERPINE1 protein]] (PMID 18278065)
- bisphenol A diglycidyl ether inhibits the reaction [Rosiglitazone inhibits the reaction [AGT protein results in increased expression of KLF5 mRNA]] (PMID 25874449)
- bisphenol A diglycidyl ether inhibits the reaction [Rosiglitazone inhibits the reaction [AGT protein results in increased expression of KLF5 protein]] (PMID 25874449)
- bisphenol A diglycidyl ether inhibits the reaction [Rosiglitazone inhibits the reaction [AGT protein results in increased expression of SERPINE1 mRNA]] (PMID 18278065)
- bisphenol A diglycidyl ether affects the reaction [bergenin affects the reaction [Sodium Azide results in increased expression of APP protein]] (PMID 36249784)
- bisphenol A diglycidyl ether inhibits the reaction [7-hydroxycoumarin inhibits the reaction [Glycerol results in increased expression of BAX protein]] (PMID 34409680)
- bisphenol A diglycidyl ether inhibits the reaction [Calcitriol inhibits the reaction [Streptozocin results in increased expression of BAX protein]] (PMID 29953732)
- bisphenol A diglycidyl ether inhibits the reaction [7-hydroxycoumarin inhibits the reaction [Glycerol results in decreased expression of BCL2 protein]] (PMID 34409680)
- bisphenol A diglycidyl ether inhibits the reaction [Calcitriol inhibits the reaction [Streptozocin results in decreased expression of BCL2 protein]] (PMID 29953732)
- bisphenol A diglycidyl ether inhibits the reaction [eicosapentaenoic acid ethyl ester inhibits the reaction [Methotrexate results in increased expression of BECN1 protein]] (PMID 37450014)
- bisphenol A diglycidyl ether inhibits the reaction [Methylprednisolone results in decreased expression of BGLAP mRNA] (PMID 37659742)
- bisphenol A diglycidyl ether inhibits the reaction [Methylprednisolone results in decreased expression of BGLAP protein] (PMID 37659742)
- Methylprednisolone inhibits the reaction [bisphenol A diglycidyl ether results in increased expression of BGLAP mRNA] (PMID 37659742)
- Methylprednisolone inhibits the reaction [bisphenol A diglycidyl ether results in increased expression of BGLAP protein] (PMID 37659742)
- bisphenol A diglycidyl ether inhibits the reaction [eicosapentaenoic acid ethyl ester inhibits the reaction [Methotrexate results in increased expression of CASP3 protein]] (PMID 37450014)
- bisphenol A diglycidyl ether inhibits the reaction [Pioglitazone inhibits the reaction [Quinolinic Acid results in decreased activity of CAT protein]] (PMID 20450929)
- bisphenol A diglycidyl ether inhibits the reaction [TRIB3 protein affects the expression of CD36 protein] (PMID 21190014)
- bisphenol A diglycidyl ether inhibits the reaction [TRIB3 protein affects the expression of CEBPA protein] (PMID 21190014)
- bisphenol A diglycidyl ether inhibits the reaction [Rosiglitazone inhibits the reaction [Tobacco Smoke Pollution results in increased expression of and results in increased secretion of CXCL8 protein]] (PMID 24612634)
- bisphenol A diglycidyl ether inhibits the reaction [Tobacco Smoke Pollution results in increased expression of CXCL8 protein] (PMID 24188201)
- bisphenol A diglycidyl ether inhibits the reaction [Methylprednisolone results in increased expression of FABP4 mRNA] (PMID 37659742)
- bisphenol A diglycidyl ether inhibits the reaction [Curcumin inhibits the reaction [Lipopolysaccharides results in increased expression of HMGB1 protein]] (PMID 29480285)
- bisphenol A diglycidyl ether inhibits the reaction [Curcumin inhibits the reaction [Lipopolysaccharides results in decreased expression of HMOX1 protein]] (PMID 29480285)
- bisphenol A diglycidyl ether inhibits the reaction [mangiferin inhibits the reaction [Methotrexate results in decreased expression of HMOX1 mRNA]] (PMID 36249937)
- [bergenin co-treated with bisphenol A diglycidyl ether] inhibits the reaction [Sodium Azide results in increased expression of IL1B protein] (PMID 36249784)
- bisphenol A diglycidyl ether inhibits the reaction [eicosapentaenoic acid ethyl ester inhibits the reaction [Methotrexate results in increased expression of IL1B protein]] (PMID 37450014)
- bisphenol A diglycidyl ether inhibits the reaction [sinapinic acid inhibits the reaction [Cisplatin results in increased expression of IL1B protein]] (PMID 32742113)
- bisphenol A diglycidyl ether inhibits the reaction [Curcumin inhibits the reaction [Lipopolysaccharides results in increased expression of IL6 protein]] (PMID 29480285)
- bisphenol A diglycidyl ether inhibits the reaction [chrysin inhibits the reaction [Fructose results in increased expression of INS1 protein]] (PMID 25169908)
- bisphenol A diglycidyl ether inhibits the reaction [Ursolic Acid inhibits the reaction [[Oxygen deficiency co-treated with Blood Glucose deficiency] results in increased phosphorylation of MAPK1 protein]] (PMID 27274199)
- bisphenol A diglycidyl ether inhibits the reaction [Ursolic Acid inhibits the reaction [[Oxygen deficiency co-treated with Blood Glucose deficiency] results in increased phosphorylation of MAPK3 protein]] (PMID 27274199)
- bisphenol A diglycidyl ether inhibits the reaction [Ursolic Acid inhibits the reaction [[Oxygen deficiency co-treated with Blood Glucose deficiency] results in increased phosphorylation of MAPK8 protein]] (PMID 27274199)
- bisphenol A diglycidyl ether inhibits the reaction [Ursolic Acid inhibits the reaction [[Oxygen deficiency co-treated with Blood Glucose deficiency] results in increased phosphorylation of MAPK9 protein]] (PMID 27274199)
- bisphenol A diglycidyl ether inhibits the reaction [Ursolic Acid inhibits the reaction [[Oxygen deficiency co-treated with Blood Glucose deficiency] results in increased expression of MMP2 protein]] (PMID 27274199)
- bisphenol A diglycidyl ether inhibits the reaction [Ursolic Acid inhibits the reaction [[Oxygen deficiency co-treated with Blood Glucose deficiency] results in increased expression of MMP9 protein]] (PMID 27274199)
- [bergenin co-treated with bisphenol A diglycidyl ether] inhibits the reaction [Sodium Azide results in increased activity of MPO protein] (PMID 36249784)
- bisphenol A diglycidyl ether inhibits the reaction [estradiol 3-benzoate inhibits the reaction [[Oxygen deficiency co-treated with Blood Glucose deficiency] results in increased expression of MPO protein]] (PMID 27363640)
- bisphenol A diglycidyl ether inhibits the reaction [mangiferin inhibits the reaction [Methotrexate results in decreased expression of NFE2L2 mRNA]] (PMID 36249937)
- bisphenol A diglycidyl ether inhibits the reaction [mangiferin inhibits the reaction [Methotrexate results in increased expression of NFKB1 mRNA]] (PMID 36249937)
- bisphenol A diglycidyl ether inhibits the reaction [Calcitriol inhibits the reaction [Streptozocin results in decreased expression of NFKBIA protein]] (PMID 29953732)
- bisphenol A diglycidyl ether inhibits the reaction [Rosiglitazone inhibits the reaction [Tobacco Smoke Pollution results in increased degradation of NFKBIA protein]] (PMID 24612634)
- bisphenol A diglycidyl ether inhibits the reaction [caryophyllene inhibits the reaction [[Dietary Fats co-treated with Fructose] results in increased expression of NOS2 protein]] (PMID 30343038)
- bisphenol A diglycidyl ether inhibits the reaction [mangiferin inhibits the reaction [Methotrexate results in increased expression of NOS2 mRNA]] (PMID 36249937)
- bisphenol A diglycidyl ether inhibits the reaction [caryophyllene inhibits the reaction [[Dietary Fats co-treated with Fructose] results in decreased expression of NOS3 protein]] (PMID 30343038)
- bisphenol A diglycidyl ether inhibits the reaction [mangiferin inhibits the reaction [Methotrexate results in increased expression of OGA protein]] (PMID 36249937)
- bisphenol A diglycidyl ether binds to and results in decreased activity of PPARG protein (PMID 24011919, 24188201, 24433871)
- bisphenol A diglycidyl ether inhibits the reaction [Calcitriol inhibits the reaction [Streptozocin results in decreased expression of PPARG mRNA]] (PMID 29953732)
- bisphenol A diglycidyl ether inhibits the reaction [Calcitriol inhibits the reaction [Streptozocin results in decreased expression of PPARG protein]] (PMID 29953732)
- bisphenol A diglycidyl ether inhibits the reaction [Cisplatin results in decreased expression of PPARG mRNA] (PMID 22989705)
- bisphenol A diglycidyl ether inhibits the reaction [Curcumin inhibits the reaction [Lipopolysaccharides results in decreased activity of PPARG protein]] (PMID 29480285)
- bisphenol A diglycidyl ether inhibits the reaction [Genistein results in increased activity of PPARG protein] (PMID 19903033)
- bisphenol A diglycidyl ether inhibits the reaction [mangiferin inhibits the reaction [Methotrexate results in decreased expression of PPARG mRNA]] (PMID 36249937)
- bisphenol A diglycidyl ether inhibits the reaction [Methylprednisolone results in increased expression of PPARG mRNA] (PMID 37659742)
- bisphenol A diglycidyl ether inhibits the reaction [Methylprednisolone results in increased expression of PPARG protein] (PMID 37659742)
- bisphenol A diglycidyl ether inhibits the reaction [Rosiglitazone inhibits the reaction [Tobacco Smoke Pollution results in decreased expression of PPARG mRNA]] (PMID 24612634)
- bisphenol A diglycidyl ether inhibits the reaction [Rosiglitazone inhibits the reaction [Tobacco Smoke Pollution results in decreased expression of PPARG protein]] (PMID 24612634)
- bisphenol A diglycidyl ether inhibits the reaction [TRIB3 protein affects the expression of PPARG protein] (PMID 21190014)
- bisphenol A diglycidyl ether inhibits the reaction [Ursolic Acid inhibits the reaction [[Oxygen deficiency co-treated with Blood Glucose deficiency] results in decreased expression of PPARG protein]] (PMID 27274199)
- Methylprednisolone inhibits the reaction [bisphenol A diglycidyl ether results in decreased expression of PPARG mRNA] (PMID 37659742)
- Methylprednisolone inhibits the reaction [bisphenol A diglycidyl ether results in decreased expression of PPARG protein] (PMID 37659742)
- bisphenol A diglycidyl ether inhibits the reaction [15-deoxyprostaglandin J2 inhibits the reaction [Tobacco Smoke Pollution results in increased expression of RELA protein]] (PMID 24612634)
- bisphenol A diglycidyl ether inhibits the reaction [Calcitriol inhibits the reaction [Streptozocin results in increased expression of and results in decreased phosphorylation of RELA protein]] (PMID 29953732)
- bisphenol A diglycidyl ether inhibits the reaction [mangiferin inhibits the reaction [Methotrexate results in increased expression of and results in increased phosphorylation of RELA protein]] (PMID 36249937)
- bisphenol A diglycidyl ether inhibits the reaction [Rosiglitazone inhibits the reaction [Tobacco Smoke Pollution results in increased expression of RELA protein]] (PMID 24612634)
- bisphenol A diglycidyl ether inhibits the reaction [Methylprednisolone results in decreased expression of RUNX2 mRNA] (PMID 37659742)
- bisphenol A diglycidyl ether inhibits the reaction [Methylprednisolone results in decreased expression of RUNX2 protein] (PMID 37659742)
- Methylprednisolone inhibits the reaction [bisphenol A diglycidyl ether results in increased expression of RUNX2 protein] (PMID 37659742)
- bisphenol A diglycidyl ether inhibits the reaction [Calcitriol inhibits the reaction [Streptozocin results in increased expression of TGFB1 mRNA]] (PMID 29953732)
- bisphenol A diglycidyl ether inhibits the reaction [Calcitriol inhibits the reaction [Streptozocin results in increased expression of TGFB1 protein]] (PMID 29953732)
- bisphenol A diglycidyl ether inhibits the reaction [Curcumin inhibits the reaction [Lipopolysaccharides results in increased expression of TGFB1 protein]] (PMID 29480285)
- bisphenol A diglycidyl ether inhibits the reaction [Ursolic Acid inhibits the reaction [[Oxygen deficiency co-treated with Blood Glucose deficiency] results in decreased expression of TIMP1 protein]] (PMID 27274199)
- bisphenol A diglycidyl ether inhibits the reaction [Rosiglitazone inhibits the reaction [Tobacco Smoke Pollution results in increased expression of TLR2 protein]] (PMID 24612634)
- bisphenol A diglycidyl ether inhibits the reaction [Rosiglitazone promotes the reaction [Tobacco Smoke Pollution results in increased expression of TLR2 mRNA]] (PMID 24612634)
- bisphenol A diglycidyl ether inhibits the reaction [Rosiglitazone inhibits the reaction [Tobacco Smoke Pollution results in increased expression of TLR4 mRNA]] (PMID 24612634)
- bisphenol A diglycidyl ether inhibits the reaction [Rosiglitazone inhibits the reaction [Tobacco Smoke Pollution results in increased expression of TLR4 protein]] (PMID 24612634)
- [bergenin co-treated with bisphenol A diglycidyl ether] inhibits the reaction [Sodium Azide results in increased expression of TNF protein] (PMID 36249784)
- [bisphenol A diglycidyl ether co-treated with Dextran Sulfate co-treated with Rosiglitazone] results in increased expression of TNF protein (PMID 21893696)
- [bisphenol A diglycidyl ether co-treated with Dextran Sulfate] results in increased expression of TNF protein (PMID 21893696)
- bisphenol A diglycidyl ether inhibits the reaction [caryophyllene inhibits the reaction [[Dietary Fats co-treated with Fructose] results in increased expression of TNF protein]] (PMID 30343038)
- bisphenol A diglycidyl ether inhibits the reaction [Cisplatin results in increased expression of TNF mRNA] (PMID 22989705)
- bisphenol A diglycidyl ether inhibits the reaction [Curcumin inhibits the reaction [Lipopolysaccharides results in increased expression of TNF protein]] (PMID 29480285)
- bisphenol A diglycidyl ether inhibits the reaction [eicosapentaenoic acid ethyl ester inhibits the reaction [Methotrexate results in increased expression of TNF protein]] (PMID 37450014)
- bisphenol A diglycidyl ether inhibits the reaction [Pioglitazone inhibits the reaction [Quinolinic Acid results in increased expression of TNF protein]] (PMID 20450929)
- bisphenol A diglycidyl ether inhibits the reaction [sinapinic acid inhibits the reaction [Cisplatin results in increased expression of TNF protein]] (PMID 32742113)
- bisphenol A diglycidyl ether inhibits the reaction [caryophyllene inhibits the reaction [[Dietary Fats co-treated with Fructose] results in increased expression of VCAM1 protein]] (PMID 30343038)

Effects on cell and tissue processes:
- bisphenol A diglycidyl ether inhibits the reaction [Methylprednisolone results in increased adipose tissue development], in Bone Marrow (PMID 37659742)
- bisphenol A diglycidyl ether results in decreased adipose tissue development, in Bone Marrow (PMID 37659742)
- bisphenol A diglycidyl ether inhibits the reaction [eicosapentaenoic acid ethyl ester inhibits the reaction [Methotrexate results in increased apoptotic process]], in Testis (PMID 37450014)
- bisphenol A diglycidyl ether inhibits the reaction [eicosapentaenoic acid ethyl ester inhibits the reaction [[Methotrexate results in increased apoptotic process] which results in increased expression of TP53 protein]], in Testis (PMID 37450014)
- bisphenol A diglycidyl ether inhibits the reaction [stevioside inhibits the reaction [[Glycerol results in increased apoptotic process] which results in decreased expression of BCL2 protein]], in Kidney (PMID 32737941)
- bisphenol A diglycidyl ether inhibits the reaction [stevioside inhibits the reaction [[Glycerol results in increased apoptotic process] which results in increased expression of BAX protein]], in Kidney (PMID 32737941)
- bisphenol A diglycidyl ether inhibits the reaction [Gabapentin results in decreased behavioral response to ethanol] (PMID 34553211)
- bisphenol A diglycidyl ether inhibits the reaction [[Gabapentin results in decreased behavioral response to ethanol] which results in decreased drinking behavior] (PMID 34553211)
- [bisphenol A diglycidyl ether co-treated with Methylprednisolone] affects bone resorption, in Femur (PMID 37659742)
